# GDP-mannose:glycolipid 1,2-alpha-D-mannosyltransferase
KEGG reaction R06128

Equation:
G10526 + GDP-D-mannose <=> G00006 + GDP

Pathways:
N-Glycan biosynthesis (map00510)
Various types of N-glycan biosynthesis (map00513)
Metabolic pathways (map01100)

Modules:
N-glycan precursor biosynthesis (M00055)

Enzymes:
GDP-Man:Man3GlcNAc2-PP-dolichol alpha-1,2-mannosyltransferase (EC 2.4.1.131)

Orthologs:
alpha-1,2-mannosyltransferase (ALG11, K03844): human ALG11; budding yeast ALG11; Arabidopsis LEW3
